Disease: Spotted fever
KEGG disease H00323
Also called: Tick-borne rickettsioses
Category: Bacterial infectious disease

Tick-borne rickettsioses are caused by gram-negative obligate intracellular bacteria belonging to the spotted fever group (SFG) of the genus Rickettsia within the family Rickettsiaceae in the order Rickettsiales. The diseases present with high fever, an inoculation eschar, and a maculopapular rash.

Pathogens:
* Rickettsia rickettsii (Rocky Mountain spotted fever)
* Rickettsia conorii (African tick typhus / Boutonneuse fever)
* Rickettsia felis (flea-borne spotted fever)
* Rickettsia sibirica (North Asian tick fever / Siberian tick typhus)
* Rickettsia massiliae
* Rickettsia africae
* Rickettsia japonica (Japanese spotted fever)
* Rickettsia heilongjiangensis (Far-Eastern spotted fever)

Drugs:
* Tetracycline hydrochloride
* Doxycycline
* Doxycycline hyclate
* Doxycycline calcium
* Minocycline hydrochloride
* Demeclocycline hydrochloride

Classification:
* Human diseases in ICD-11 classification > 01 Certain infectious or parasitic diseases > Other bacterial diseases > Rickettsioses > 1C31  Spotted fever
* Genome-based classification of infectious diseases > Bacterial infections > Infections caused by alpha proteobacteria
* Infectious diseases by law in Japan [br08406.html]
* Specified pathogens by law in Japan [br08416.html]

Comment:
* Vectors: Rhipicephalus sanguineus (brown dog tick) for Rickettsia conorii

Cross-references:
* ICD-11: 1C31
* MeSH: D012373 D001907
* MedlinePlus: 000654

References:
* Parola P et al. Tick-borne rickettsioses around the world: emerging diseases challenging old concepts. Clin Microbiol Rev 18:719-56 (2005) doi:10.1128/CMR.18.4.719-756.2005
* Socolovschi C et al. The relationship between spotted fever group Rickettsiae and ixodid ticks. Vet Res 40:34 (2009) doi:10.1051/vetres/2009017
* Parola P. Tick-borne rickettsial diseases: emerging risks in Europe. Comp Immunol Microbiol Infect Dis 27:297-304 (2004) doi:10.1016/j.cimid.2004.03.006
* Cazorla C et al. Tick-borne diseases: tick-borne spotted fever rickettsioses in Africa. Infect Dis Clin North Am 22:531-44, ix-x (2008) doi:10.1016/j.idc.2008.03.009
